Caption: The role of Kv7 in regulating the contractile state of smooth muscle. β-Adrenergic, cyclic AMP (cAMP)-mediated activation of Kv7 leads to outward directed K+ current, with subsequent hyperpolarization, reduced opening of voltage-dependent Ca2+ channels (VDCC) and vasodilation of the vascular smooth muscle cell. This action opposes the activation of Gq-linked receptors, α1-adrenergic receptor (α1AR), which negatively regulates Kv7 activity by the actions of the protein kinase C (PKC)-mediated pathway. This decreased Kv7 activity leads to depolarization, which opens VDCC. Ca2+ is simultaneously released from sarcoplasmic reticulum (SR) as a response to inositol triphosphate (IP3). This rise in intracellular Ca2+ leads to vasoconstriction (). The expression and function of Kv7.4 are impaired in SHR. This results in decreased β-adrenergic, cAMP-mediated Kv7.4 activation, with a shift toward α1AR activity. Reduced Kv7.4 activity and α1-adrenoceptor hyperactivity lead to a rise in intracellular Ca2+ concentration and subsequent vasospasm (). The vasodilatory effect of perivascular relaxing factors (PVRFs) released by perivascular adipose tissue (PVAT) may be mediated through opening of Kv7.
Paper: The Kv7 Channel and Cardiovascular Risk Factors. Andreas L. Fosmo, et al. Front Cardiovasc Med. 2017;4:75. PMC5723334, F2
Pathway figure: Kv7 in regulating the contractile state of smooth muscle
